CSMD2 (Homo sapiens): relations recorded in Comparative Toxicogenomics Database
Gene-to-gene relations here were derived automatically, often by joining two papers through a shared chemical. They need not mean that one gene acts on the other.

CSMD2 has its state changed by CXCL8 [PMID 25435355, 28238931]; HSPA1A [PMID 25435355, 31730894].
CSMD2 is affected by (+)-catechin [PMID 24763279]; 17beta-estradiol [PMID 21453500]; 2,2',5,5'-tetrachlorobiphenyl [PMID 36804509]; 2-palmitoylglycerol [PMID 37199045]; Aflatoxin B2 alpha [PMID 30157460]; CGP 52608 [PMID 28238834]; aflatoxin B1 [PMID 30157460]; atrazine [PMID 22378314, 31315571]; benzo[a]pyrene [PMID 25435355, 27901495, 30157460]; benzo[e]pyrene [PMID 30157460]; bis(2-ethylhexyl) phthalate [PMID 31163220]; bisphenol A [PMID 31601247]; calcitriol [PMID 16002434]; doxorubicin [PMID 30031762]; fulvestrant [PMID 31601247]; methapyrilene [PMID 30157460]; paracetamol [PMID 26690555]; progesterone [PMID 21453500]; tebuconazole [PMID 30458266]; temozolomide [PMID 31758290]; triclosan [PMID 30510588]; valproic acid [PMID 28853863, 29201983].
CSMD2 is in a complex with RORA.